Pathway figure: Ethnic Diversity of DPD Activity and the DPYD Gene: Review of the Literature
Paper: Ethnic Diversity of DPD Activity and the DPYD Gene: Review of the Literature. Cassandra White, et al. Pharmgenomics Pers Med. 2021;14:1603-1617. PMC8668257, F1

Caption: Metabolic pathway of fluoropyrimidines.
